MNXR167857: reaction in the MetaNetX namespace

Reaction: 1-hexadecanoylglycerone 3-phosphate + pentadecan-1-ol = hexadecanoate + 1-O-pentadecylglycerone 3-phosphate + H(+)
Mass and charge balanced.
Compounds:
- 1-hexadecanoylglycerone 3-phosphate (MNXM1061; chebi:58303), C19H35O7P, charge -2, SMILES CCCCCCCCCCCCCCCC(=O)OCC(=O)COP(=O)([O-])[O-]
- pentadecan-1-ol (MNXM1106858; chebi:77468), C15H32O, charge 0, SMILES CCCCCCCCCCCCCCCO
- hexadecanoate (MNXM108; chebi:7896), C16H31O2, charge -1, SMILES CCCCCCCCCCCCCCCC(=O)[O-]
- 1-O-pentadecylglycerone 3-phosphate (MNXM146852; chebi:77469), C18H35O6P, charge -2, SMILES CCCCCCCCCCCCCCCOCC(=O)COP(=O)([O-])[O-]
- H(+) (MNXM1; mnx:PROTON), H, charge 1, SMILES [H+]

The same reaction in each source database:
- Rhea 40691: pentadecan-1-ol + 1-hexadecanoylglycerone 3-phosphate = 1-O-pentadecylglycerone 3-phosphate + hexadecanoate + H(+)
